Organism: Homo sapiens
Source: HGNC, mainclass

Members (4):
1. VPS51, VPS52, VPS53, VPS54

Category: Golgi associated retrograde protein (GARP) complex